A human disease entry

Genes
- (SCAR1/SCAN2) SETX (senataxin)
- (SCAR2) PMPCA (peptidase, mitochondrial processing subunit alpha)
- (SCAR4) VPS13D (vacuolar protein sorting 13 homolog D)
- (SCAR7) TPP1 (tripeptidyl peptidase 1)
- (SCAR8) SYNE1 (spectrin repeat containing nuclear envelope protein 1)
- (SCAR9) COQ8A (coenzyme Q8A)
- (SCAR10) ANO10 (anoctamin 10)
- (SCAR11) SYT14 (synaptotagmin 14)
- (SCAR12) WWOX (WW domain containing oxidoreductase)
- (SCAR13) GRM1 (glutamate metabotropic receptor 1)
- (SCAR14) SPTBN2 (spectrin beta, non-erythrocytic 2)
- (SCAR15) RUBCN (rubicon autophagy regulator)
- (SCAR16) STUB1 (STIP1 homology and U-box containing protein 1)
- (SCAR17) CWF19L1 (CWF19 like cell cycle control factor 1)
- (SCAR18) GRID2 (glutamate ionotropic receptor delta type subunit 2)
- (SCAR19) SLC9A1 (solute carrier family 9 member A1)
- (SCAR20) SNX14 (sorting nexin 14)
- (SCAR21) SCYL1 (SCY1 like pseudokinase 1)
- (SCAR22) VWA3B (von Willebrand factor A domain containing 3B)
- (SCAR23) TDP2 (tyrosyl-DNA phosphodiesterase 2)
- (SCAR24) UBA5 (ubiquitin like modifier activating enzyme 5)
- (SCAR25) ATG5 (autophagy related 5)
- (SCAR26) XRCC1 (X-ray repair cross complementing 1)
- (SCAR27) GDAP2 (ganglioside induced differentiation associated protein 2)
- (SCAR28) THG1L (tRNA-histidine guanylyltransferase 1 like)
- (SCAR29) VPS41 (VPS41 subunit of HOPS complex)
- (SCAR30) PITRM1 (pitrilysin metallopeptidase 1)
- (SCAR31) ATG7 (autophagy related 7)
- (SCAR32) PRDX3 (peroxiredoxin 3)
- (SCAR33) RNU12 (RNA, U12 small nuclear)
- (SCAN1) TDP1 (tyrosyl-DNA phosphodiesterase 1)
- (SCAN3) COA7 (cytochrome c oxidase assembly factor 7)

Pathways
- Base excision repair (hsa03410)
- Calcium signaling pathway (hsa04020)
- Autophagy - animal (hsa04140)
- Glutamatergic synapse (hsa04724)
- Neuroactive ligand signaling (hsa04082)
- IGSF CAM signaling (hsa04517)

Networks
- Base excision repair (nt06504)
- Calcium signaling (nt06528)
- Autophagy (nt06532)
- Neuroactive ligand signaling (nt06544)
- IgSF CAM signaling (nt06546)
- Lysosome biogenesis (nt06550)

This disease is Autosomal recessive spinocerebellar ataxias.
KEGG disease H01891
Category: Neurodegenerative disease

Autosomal recessive cerebellar ataxias (SCAR) are a heterogeneous group of inherited neurodegenerative disorders that affect the cerebellum, the spinocerebellar and sensory tracts of the spinal cord and often the sensory nerves. They may present as a pure cerebellar syndrome or are associated with neurological symptoms such as peripheral neuropathy, dystonia, chorea, cognitive impairment, optic atrophy, seizures or extra neurological symptoms such as cardiomyopathy and diabetes mellitus in Friedreich ataxia. The main clinical features are staggering gait with frequent falls, upper limb dysmetria, impairment of speech, dysphagia, and abnormalities of eye movement.

Subgroups
- Autosomal recessive spinocerebellar ataxias with axonal neuropathy (SCAN)

Classification
- Human diseases in ICD-11 classification > 08 Diseases of the nervous system > Movement disorders > 8A03  Ataxic disorders
- Pathway-based classification of diseases > Replication, repair and transcription > nt06504  Base excision repair
- Pathway-based classification of diseases > Signal transduction > nt06528  Calcium signaling
- Pathway-based classification of diseases > Signal transduction > nt06544  Neuroactive ligand signaling
- Pathway-based classification of diseases > Cellular processes > nt06546  IgSF CAM signaling
- Pathway-based classification of diseases > Cellular processes > nt06532  Autophagy
- Pathway-based classification of diseases > Cellular processes > nt06550  Lysosome biogenesis

Comment
- See also H00063 Spinocerebellar ataxia, H00067 Friedreich ataxia, and H00848 Ataxia with ocular apraxia.
- SCAR19 is known as Lichtenstein-Knorr syndrome, and associates sensorineural hearing loss.

Cross-references
- ICD-11: 8A03.16
- MeSH: C565865 C537310 C563753 C565188 C567436 C537309
- OMIM: 213200 607317 609270 610743 612016 613728 614229 614322 614831 615386 615705 615768 616127 616204 616291 616354 616719 616948 616949 617133 617584 617633 618369 618800 619389 619405 619422 619862 620208

References
- Anheim M et al. Epidemiological, clinical, paraclinical and molecular study of a cohort of 102 patients affected with autosomal recessive progressive cerebellar ataxia from Alsace, Eastern France: implications for clinical management. Neurogenetics 11:1-12 (2010) doi:10.1007/s10048-009-0196-y
- Moreira MC et al. Senataxin, the ortholog of a yeast RNA helicase, is mutant in ataxia-ocular apraxia 2. Nat Genet 36:225-7 (2004) PMID:14770181 [SCAR1/SCAN2]
- Choquet K et al. Autosomal recessive cerebellar ataxia caused by a homozygous mutation in PMPCA. Brain 139:e19 (2016) PMID:26657514 [SCAR2]
- Seong E et al. Mutations in VPS13D lead to a new recessive ataxia with spasticity and mitochondrial defects. Ann Neurol 83:1075-1088 (2018) PMID:29604224 [SCAR4]
- Sun Y et al. Autosomal recessive spinocerebellar ataxia 7 (SCAR7) is caused by variants in TPP1, the gene involved in classic late-infantile neuronal ceroid lipofuscinosis 2 disease (CLN2 disease). Hum Mutat 34:706-13 (2013) PMID:23418007 [SCAR7]
- Gros-Louis F et al. Mutations in SYNE1 lead to a newly discovered form of autosomal recessive cerebellar ataxia. Nat Genet 39:80-5 (2007) PMID:17159980 [SCAR8]
- Lagier-Tourenne C et al. ADCK3, an ancestral kinase, is mutated in a form of recessive ataxia associated with coenzyme Q10 deficiency. Am J Hum Genet 82:661-72 (2008) PMID:18319074 [SCAR9]
- Vermeer S et al. Targeted next-generation sequencing of a 12.5 Mb homozygous region reveals ANO10 mutations in patients with autosomal-recessive cerebellar ataxia. Am J Hum Genet 87:813-9 (2010) PMID:21092923 [SCAR10]
- Doi H et al. Exome sequencing reveals a homozygous SYT14 mutation in adult-onset, autosomal-recessive spinocerebellar ataxia with psychomotor retardation. Am J Hum Genet 89:320-7 (2011) PMID:21835308 [SCAR11]
- Mallaret M et al. The tumour suppressor gene WWOX is mutated in autosomal recessive cerebellar ataxia with epilepsy and mental retardation. Brain 137:411-9 (2014) PMID:24369382 [SCAR12]
- Guergueltcheva V et al. Autosomal-recessive congenital cerebellar ataxia is caused by mutations in metabotropic glutamate receptor 1. Am J Hum Genet 91:553-64 (2012) PMID:22901947 [SCAR13]
- Lise S et al. Recessive mutations in SPTBN2 implicate beta-III spectrin in both cognitive and motor development. PLoS Genet 8:e1003074 (2012) PMID:23236289 [SCAR14]
- Assoum M et al. Rundataxin, a novel protein with RUN and diacylglycerol binding domains, is mutant in a new recessive ataxia. Brain 133:2439-47 (2010) PMID:20826435 [SCAR15]
- Shi Y et al. Identification of CHIP as a novel causative gene for autosomal recessive cerebellar ataxia. PLoS One 8:e81884 (2013) PMID:24312598 [SCAR16]
- Evers C et al. Exome sequencing reveals a novel CWF19L1 mutation associated with intellectual disability and cerebellar atrophy. Am J Med Genet A 170:1502-9 (2016) PMID:27016154 [SCAR17]
- Hills LB et al. Deletions in GRID2 lead to a recessive syndrome of cerebellar ataxia and tonic upgaze in humans. Neurology 81:1378-86 (2013) PMID:24078737 [SCAR18]
- Guissart C et al. Mutation of SLC9A1, encoding the major Na(+)/H(+) exchanger, causes ataxia-deafness Lichtenstein-Knorr syndrome. Hum Mol Genet 24:463-70 (2015) PMID:25205112 [SCAR19]
- Akizu N et al. Biallelic mutations in SNX14 cause a syndromic form of cerebellar atrophy and lysosome-autophagosome dysfunction. Nat Genet 47:528-34 (2015) PMID:25848753 [SCAR20]
- Schmidt WM et al. Mutation in the Scyl1 gene encoding amino-terminal kinase-like protein causes a recessive form of spinocerebellar neurodegeneration. EMBO Rep 8:691-7 (2007) PMID:17571074 [SCAR21]
- Kawarai T et al. A homozygous mutation of VWA3B causes cerebellar ataxia with intellectual disability. J Neurol Neurosurg Psychiatry 87:656-62 (2016) PMID:26157035 [SCAR22]
- Gomez-Herreros F et al. TDP2 protects transcription from abortive topoisomerase activity and is required for normal neural function. Nat Genet 46:516-21 (2014) PMID:24658003 [SCAR23]
- Duan R et al. UBA5 Mutations Cause a New Form of Autosomal Recessive Cerebellar Ataxia. PLoS One 11:e0149039 (2016) PMID:26872069 [SCAR24]
- Hoch NC et al. XRCC1 mutation is associated with PARP1 hyperactivation and cerebellar ataxia. Nature 541:87-91 (2017) PMID:28002403 [SCAR26]
- Eidhof I et al. GDAP2 mutations implicate susceptibility to cellular stress in a new form of cerebellar ataxia. Brain 141:2592-2604 (2018) PMID:30084953 [SCAR27]
- Edvardson S et al. A mutation in the THG1L gene in a family with cerebellar ataxia and developmental delay. Neurogenetics 17:219-225 (2016) PMID:27307223 [SCAR28]
- Sanderson LE et al. Bi-allelic variants in HOPS complex subunit VPS41 cause cerebellar ataxia and abnormal membrane trafficking. Brain 144:769-780 (2021) PMID:33764426 [SCAR29]
- Brunetti D et al. Defective PITRM1 mitochondrial peptidase is associated with Abeta amyloidotic neurodegeneration. EMBO Mol Med 8:176-90 (2016) PMID:26697887 [SCAR30]
- Collier JJ et al. Developmental Consequences of Defective ATG7-Mediated Autophagy in Humans. N Engl J Med 384:2406-2417 (2021) PMID:34161705 [SCAR31]
- Rebelo AP et al. Biallelic loss-of-function variations in PRDX3 cause cerebellar ataxia. Brain 144:1467-1481 (2021) PMID:33889951 [SCAR32]
- Elsaid MF et al. Mutation in noncoding RNA RNU12 causes early onset cerebellar ataxia. Ann Neurol 81:68-78 (2017) PMID:27863452 [SCAR33]
- Hirano R et al. Spinocerebellar ataxia with axonal neuropathy: consequence of a Tdp1 recessive neomorphic mutation? EMBO J 26:4732-43 (2007) PMID:17948061 [SCAN1]
- Higuchi Y et al. Mutations in COA7 cause spinocerebellar ataxia with axonal neuropathy. Brain 141:1622-1636 (2018) PMID:29718187 [SCAN3]
